PPFIA4: innate immunity interactions
Curated in InnateDB. Organism: Homo sapiens.

PLCG1 interacts with PPFIA4 (physical association). peptide array, PMID 17474147